Signaling Pathway for Butanol Production in Clostridium beijerinckii NRRL B-598 (SBML model, repository sybila/biodivine-boolean-models)

Publication: PMID 30718562, PMID 29843608

Compartments: extracellular; cytosol

Species
- phosphorylation: symbol S_3; in extracellular; fixed
- NAD(P)H: symbol S_12; in extracellular; fixed
- glucose: symbol S_22; in extracellular; fixed
- NADH: symbol S_24; in extracellular; fixed
- sigA: symbol S_29; in extracellular; fixed. σ factor; family sigma 70; GenBank locus tag in reference sequence NZ_CP011966.2: X276_22455
- PTS: symbol S_47; in extracellular; fixed. PTS converts carbohydrates into phosphoesters; containing genes: ptsI, ptsH, hprK, manIIAB, manIIC (X276_23240, X276_02985), manIID (X276_23235, X276_02990), manIIB, manIIA
- spoIIE: symbol S_49; in extracellular; fixed
- ctfA: symbol S_1; in cytosol; initial 0; levels 0-1. CoA transferase subunit A; part of the sol operon; KEGG: Cbei_3833, Cbei_2654
- spo0A: symbol S_2; in cytosol; initial 0; levels 0-1. sporulation stage 0 transcription factor. GenBank locus tag in reference sequence NZ_CP011966.2: X276_RS08400
- butyric acid: symbol S_4; in cytosol; initial 0; levels 0-1
- gap-pgk-tpi-pgm- X276_23705-eno: symbol S_5; in cytosol; initial 0; levels 0-1; fixed. Genes for the enzymes involved in the subsequent C-3 part of glycolysis
- sporulation: symbol S_6; in cytosol; initial 0; levels 0-1
- acetone: symbol S_7; in cytosol; initial 0; levels 0-1
- ack: symbol S_8; in cytosol; initial 0; levels 0-1. acetate kinase; X276_20705; Cbei_1165
- bcd: symbol S_9; in cytosol; initial 0; levels 0-1. butyryl-CoA dehydrogenase; K00248 ; KEGG: Cbei_0322
- ptb: symbol S_10; in cytosol; initial 0; levels 0-1. phosphate butyryltransferase; GenBank locus tag in reference sequence NZ_CP011966.2: X276_25645; Cbei_4899
- crt: symbol S_11; in cytosol; initial 0; levels 0-1. enoyl-CoA hydratase; K01715; KEGG: Cbei_0322
- sigF: symbol S_13; in cytosol; initial 0; levels 0-1. sporulation sigma factor SigF; GenBank locus tag in reference sequence NZ_CP011966.2: X276_22650
- sigG: symbol S_14; in cytosol; initial 0; levels 0-1. GenBank locus tag in reference sequence NZ_CP011966.2: X276_20920
- ferredoxin: symbol S_15; in cytosol; initial 0; levels 0-1
- butyrate: symbol S_16; in cytosol; initial 0; levels 0-1. n-butanoate https://biocyc.org/META/NEW-IMAGE?type=PATHWAY&object=PWY-6594
- acetoacetate: symbol S_17; in cytosol; initial 0; levels 0-1
- pgi: symbol S_18; in cytosol; initial 0; levels 0-1; fixed. Gene encodes a member of the glucose phosphate isomerase protein family. X276_25070
- pta: symbol S_19; in cytosol; initial 0; levels 0-1. Phosphate acetyltransferase; X276_20710; Cbei_1164
- acetoacetyl-CoA: symbol S_20; in cytosol; initial 0; levels 0-1
- bdhAB: symbol S_21; in cytosol; initial 0; levels 0-1. butanol dehydrogenase; K00100 Source: https://www.genome.jp/kegg-bin/show_pathway?org_name=cbe&mapno=00650&mapscale=1.0&show_description=hide
- spoIIA+p: symbol S_23; in cytosol; initial 0; levels 0-1. phosphorylaion spoIIA by spoIIAB
- sigK: symbol S_25; in cytosol; initial 0; levels 0-1. GenBank locus tag in reference sequence NZ_CP011966.2: X276_20950
- acetyl-CoA: symbol S_26; in cytosol; initial 0; levels 0-1
- 3-hydroxybutyryl-CoA: symbol S_27; in cytosol; initial 0; levels 0-1
- ctfB: symbol S_28; in cytosol; initial 0; levels 0-1. scoB; CoA transferase subunit B; part of the sol operon; K01029; KEGG: Cbei_3834, Cbei_2653
- sigE: symbol S_30; in cytosol; initial 0; levels 0-1. sporulation sigma factor SigE
- cell membrane: symbol S_31; in cytosol; initial 0; levels 0-1. It seemed that butanol could disrupt fluidity and function of the cell membrane. Destroyed cell membrane causes cell death
- acetaldehyde: symbol S_32; in cytosol; initial 0; levels 0-1
- fba: symbol S_33; in cytosol; initial 0; levels 0-1; fixed. fructose bisphosphate aldolase; X276_17335 and X276_11155; KEGG: Cbei_1903
- Rnf: symbol S_34; in cytosol; initial 0; levels 0-1; fixed. complex of genes: X276_14415, 14410, 14405, 14400, 14395, 14390, 14385
- ald: symbol S_35; in cytosol; initial 0; levels 0-1. aldehyde dehydrogenase, butanol (solvent) producer; part of the sol operon. GenBank locus tag in reference sequence NZ_CP011966.2: X276_RS20360; KEGG: Cbei_3832; key enzyme in the formation of butyraldehyde from butyryl-CoA; corresponding to adhE1 in C. acetobutylicum
- pyruvate: symbol S_36; in cytosol; initial 0; levels 0-1. Pyruvate is the product of glucose. Solvents (ABE) inhibit glucose uptake (due to the restriction of CellCollective inhibition of pyruvate instead of glucose)
- adhA: symbol S_37; in cytosol; initial 0; levels 0-1. alcohol dehydrogenase A; KEGG: Cbei_2181
- acetic acid: symbol S_38; in cytosol; initial 0; levels 0-1
- acetyl-p: symbol S_39; in cytosol; initial 0; levels 0-1
- glucose + PTS: symbol S_40; in cytosol; initial 0; levels 0-1
- AbrB: symbol S_41; in cytosol; initial 0; levels 0-1. GenBank locus tag in reference sequence NZ_CP011966.2: X276_01205
- sigH: symbol S_42; in cytosol; initial 0; levels 0-1
- crotonoyl-CoA: symbol S_43; in cytosol; initial 0; levels 0-1
- pfk: symbol S_44; in cytosol; initial 0; levels 0-1; fixed. 6-phosphofructokinase; X276_01370
- acetate: symbol S_45; in cytosol; initial 0; levels 0-1. https://biocyc.org/META/NEW-IMAGE?type=PATHWAY&object=PWY-6594
- spoIIAA: symbol S_46; in cytosol; initial 0; levels 0-1. GenBank locus tag in reference sequence NZ_CP011966.2: X276_22660 spoIIAA is dephophorylated by SPOIIAB -> unfunction; spoIIE phosphorylates spoIIAA and spoIIAA inactivated spoIIAB
- hbd: symbol S_48; in cytosol; initial 0; levels 0-1. 3-hydroxybutyryl-CoA dehydrogenase; K00074; KEGG: Cbei_0325
- buk1: symbol S_50; in cytosol; initial 0; levels 0-1. Butyrate (acid) producer. GenBank locus tag in reference sequence NZ_CP011966.2: X276_RS01200; KEGG: Cbei_0204, Cbei_4006, Cbei_4609
- pfo: symbol S_51; in cytosol; initial 0; levels 0-1; fixed. pyruvate:ferredoxin (flavodoxin) oxidoreductase; GenBank locus tag in reference sequence NZ_CP011966.2: X276_03990; KEGG: Cbei_4318 (99% identity)
- butanal: symbol S_52; in cytosol; initial 0; levels 0-1. Butyralaldehyde
- thlA: symbol S_53; in cytosol; initial 0; levels 0-1. thiolase, acetyl-CoA acetyltransferase; K00626; KEGG: Cbei_0411
- lactate: symbol S_54; in cytosol; initial 0; levels 0-1. Lactate production occurs only when ferredoxin and hydrogenase level is reduced
- EtfAB: symbol S_55; in cytosol; initial 0; levels 0-1. electron-transferring flavoprotein complex
- ethanol: symbol S_56; in cytosol; initial 0; levels 0-1
- spoIIAB+p: symbol S_57; in cytosol; initial 0; levels 0-1
- butanol: symbol S_58; in cytosol; initial 0; levels 0-1
- lactic acid: symbol S_59; in cytosol; initial 0; levels 0-1
- spo0A+p: symbol S_60; in cytosol; initial 0; levels 0-1. phosphorylated sporulation stage 0 transcription factor.
- butyryl-CoA: symbol S_61; in cytosol; initial 0; levels 0-1. butanoyl-CoA
- adc: symbol S_62; in cytosol; initial 0; levels 0-1. acetoacetate decarboxylase; part of the sol operon; KEGG: Cbei_3835
- spoIIAB: symbol S_63; in cytosol; initial 0; levels 0-1. anti-sigma F factor; Cbei_0813; GenBank locus tag in reference sequence NZ_CP011966.2: X276_22655
- adhB: symbol S_64; in cytosol; initial 0; levels 0-1. alcohol dehydrogenase B; KEGG: Cbei_1722
- pyk: symbol S_65; in cytosol; initial 0; levels 0-1. pyruvate kinase; X276_01375
- butyryl-p: symbol S_66; in cytosol; initial 0; levels 0-1. Butyryl phosphate

Logical rules
- ctfA: level 1 if S_60 = 1; otherwise 0
   inputs: spo0A+p (activates)
- spo0A: level 1 if S_25 = 1 or S_60 = 1; otherwise 0
   inputs: sigK (activates), spo0A+p (activates)
- butyric acid: level 1 if S_66 = 1 and S_16 = 1 and not (S_6 = 1); otherwise 0
   inputs: sporulation (inhibits), butyryl-p (activates), butyrate (activates)
- sporulation: level 1 if S_60 = 1 and not (S_31 = 1) or S_30 = 1 and S_29 = 1 and not (S_31 = 1) or S_14 = 1 and S_29 = 1 and not (S_31 = 1) or S_42 = 1 and not (S_31 = 1) or S_25 = 1 and not (S_31 = 1) and S_29 = 1; otherwise 0
   inputs: cell membrane (inhibits), sigH (activates), sigK (activates), sigG (activates), sigE (activates), spo0A+p (activates), sigA (activates)
- acetone: level 1 if S_62 = 1 and not (S_6 = 1) or S_17 = 1 and not (S_6 = 1); otherwise 0
   inputs: acetoacetate (activates), adc (activates), sporulation (inhibits)
- ack: level 1 if not (S_60 = 1 or S_6 = 1); otherwise 0
   inputs: sporulation (inhibits), spo0A+p (inhibits)
- bcd: level 1 if not (S_60 = 1 or S_6 = 1); otherwise 0
   inputs: sporulation (inhibits), spo0A+p (inhibits)
- ptb: level 1 if not (S_6 = 1 or S_60 = 1); otherwise 0
   inputs: sporulation (inhibits), spo0A+p (inhibits)
- crt: level 1 if not (S_6 = 1 or S_60 = 1); otherwise 0
   inputs: sporulation (inhibits), spo0A+p (inhibits)
- sigF: level 1 if S_49 = 1 and not (S_63 = 1 and not (S_49 = 1)) or S_42 = 1 and not (S_63 = 1 and not (S_49 = 1)); otherwise 0
   inputs: spoIIAB (inhibits), sigH (activates), spoIIE (dual effect)
- sigG: level 1 if S_30 = 1; otherwise 0
   inputs: sigE (activates)
- ferredoxin: level 1 if S_34 = 1; otherwise 0
   inputs: EtfAB (inhibits), Rnf (activates)
- butyrate: level 1 if S_50 = 1 and not (S_16 = 1) or S_10 = 1 and not (S_16 = 1) or S_40 = 1 and not (S_16 = 1); otherwise 0
   inputs: glucose + PTS (activates), ptb (activates), buk1 (activates), butyrate (inhibits)
- acetoacetate: level 1 if S_20 = 1 or S_1 = 1 or S_28 = 1; otherwise 0
   inputs: acetoacetyl-CoA (activates), ctfA (activates), ctfB (activates)
- pta: level 1 if not (S_60 = 1 or S_6 = 1); otherwise 0
   inputs: sporulation (inhibits), spo0A+p (inhibits)
- acetoacetyl-CoA: level 1 if S_26 = 1 or S_48 = 1 or S_28 = 1 or S_53 = 1; otherwise 0
   inputs: thlA (activates), acetyl-CoA (activates), hbd (activates), ctfB (activates)
- bdhAB: level 1 if S_60 = 1; otherwise 0
   inputs: spo0A+p (activates)
- spoIIA+p: level 1 if S_63 = 1 and S_46 = 1; otherwise 0
   inputs: spoIIAB (activates), spoIIAA (activates)
- sigK: level 1 if S_14 = 1; otherwise 0
   inputs: sigG (activates)
- acetyl-CoA: level 1 if S_53 = 1 or S_36 = 1 or S_45 = 1 and S_20 = 1 or S_51 = 1; otherwise 0
   inputs: pyruvate (activates), pfo (activates), thlA (activates), acetate (activates), acetoacetyl-CoA (activates)
- 3-hydroxybutyryl-CoA: level 1 if S_48 = 1 or S_20 = 1 or S_11 = 1; otherwise 0
   inputs: crt (activates), acetoacetyl-CoA (activates), hbd (activates)
- ctfB: level 1 if S_60 = 1; otherwise 0
   inputs: spo0A+p (activates)
- sigE: level 1 if S_13 = 1 or S_60 = 1; otherwise 0
   inputs: sigF (activates), spo0A+p (activates)
- cell membrane: level 1 if S_16 = 1 and not (S_7 = 1 or S_56 = 1) or S_22 = 1 and not (S_58 = 1 or S_7 = 1 or S_56 = 1); otherwise 0
   inputs: butanol (inhibits), acetone (inhibits), glucose (activates), ethanol (inhibits), butyrate (activates)
- acetaldehyde: level 1 if S_35 = 1 or S_26 = 1; otherwise 0
   inputs: acetyl-CoA (activates), ald (activates)
- ald: level 1 if S_25 = 1 or S_60 = 1; otherwise 0
   inputs: sigK (activates), spo0A+p (activates)
- pyruvate: level 1 if S_33 = 1 or S_18 = 1 or S_40 = 1 or S_65 = 1 or S_5 = 1; otherwise 0
   inputs: gap-pgk-tpi-pgm- X276_23705-eno (activates), glucose + PTS (activates), pgi (activates), fba (activates), pyk (activates)
- adhA: level 1 if S_60 = 1; otherwise 0
   inputs: spo0A+p (activates)
- acetic acid: level 1 if S_39 = 1 and S_45 = 1 and not (S_6 = 1); otherwise 0
   inputs: acetyl-p (activates), sporulation (inhibits), acetate (activates)
- acetyl-p: level 1 if S_26 = 1; otherwise 0
   inputs: acetyl-CoA (activates)
- glucose + PTS: level 1 if S_47 = 1 and S_31 = 1 and S_22 = 1 and not (S_6 = 1 and not (S_31 = 1)) or S_22 = 1 and S_31 = 1 and S_47 = 1 and not (S_6 = 1 and not (S_31 = 1)); otherwise 0
   inputs: cell membrane (dual effect), sporulation (inhibits), PTS (activates), glucose (activates)
- AbrB: level 1 if not (S_60 = 1); otherwise 0
   inputs: spo0A+p (inhibits)
- sigH: level 1 if S_29 = 1; otherwise 0
   inputs: AbrB (inhibits), sigA (activates)
- crotonoyl-CoA: level 1 if S_11 = 1 or S_15 = 1 or S_27 = 1; otherwise 0
   inputs: crt (activates), ferredoxin (activates), 3-hydroxybutyryl-CoA (activates)
- acetate: level 1 if S_8 = 1 or S_40 = 1 and S_7 = 1 or S_19 = 1 and S_7 = 1; otherwise 0
   inputs: acetone (activates), glucose + PTS (activates), pta (activates), ack (activates)
- spoIIAA: level 1 if S_49 = 1 or S_60 = 1 and S_42 = 1; otherwise 0
   inputs: sigH (activates), spoIIE (activates), spo0A+p (activates)
- hbd: level 1 if not (S_6 = 1 or S_60 = 1); otherwise 0
   inputs: sporulation (inhibits), spo0A+p (inhibits)
- buk1: level 1 if not (S_60 = 1 or S_6 = 1); otherwise 0
   inputs: sporulation (inhibits), spo0A+p (inhibits)
- butanal: level 1 if S_61 = 1 or S_21 = 1 or S_35 = 1; otherwise 0
   inputs: bdhAB (activates), butyryl-CoA (activates), ald (activates)
- thlA: level 1 if S_60 = 1; otherwise 0
   inputs: butyryl-CoA (inhibits), spo0A+p (activates)
- lactate: level 1 if S_36 = 1 and not (S_15 = 1); otherwise 0
   inputs: pyruvate (activates), ferredoxin (inhibits)
- EtfAB: level 1 if S_24 = 1; otherwise 0
   inputs: NADH (activates)
- ethanol: level 1 if S_37 = 1 and not (S_35 = 1 or S_6 = 1) or S_32 = 1 and not (S_35 = 1 or S_6 = 1) or S_64 = 1 and not (S_35 = 1 or S_6 = 1); otherwise 0
   inputs: adhA (activates), adhB (activates), sporulation (inhibits), acetaldehyde (activates), ald (inhibits)
- spoIIAB+p: level 1 if S_63 = 1 and S_3 = 1 or S_3 = 1 and S_63 = 1; otherwise 0
   inputs: spoIIAB (activates), phosphorylation (activates)
- butanol: level 1 if S_21 = 1 and not (S_6 = 1) or S_64 = 1 and not (S_6 = 1) or S_12 = 1 and not (S_6 = 1) or S_52 = 1 and not (S_6 = 1) or S_37 = 1 and not (S_6 = 1); otherwise 0
   inputs: adhA (activates), adhB (activates), bdhAB (activates), sporulation (inhibits), butanal (activates), NAD(P)H (activates)
- lactic acid: level 1 if S_54 = 1 and not (S_6 = 1); otherwise 0
   inputs: sporulation (inhibits), lactate (activates)
- spo0A+p: level 1 if S_2 = 1 and S_3 = 1 and not (S_6 = 1) or S_29 = 1 and S_2 = 1 and S_3 = 1 and not (S_6 = 1) or S_3 = 1 and S_2 = 1 and not (S_6 = 1); otherwise 0
   inputs: spo0A (activates), phosphorylation (activates), sporulation (inhibits), sigA (activates)
- butyryl-CoA: level 1 if S_9 = 1 or S_16 = 1 and S_20 = 1 or S_35 = 1 or S_55 = 1 or S_43 = 1; otherwise 0
   inputs: bcd (activates), acetoacetyl-CoA (activates), crotonoyl-CoA (activates), EtfAB (activates), ald (activates), butyrate (activates)
- adc: level 1 if S_60 = 1; otherwise 0
   inputs: spo0A+p (activates)
- spoIIAB: level 1 if S_60 = 1 and S_42 = 1 and not (S_46 = 1 and S_49 = 1); otherwise 0
   inputs: sigH (activates), spoIIAA (inhibits), spoIIE (regulates), spo0A+p (activates)
- adhB: level 1 if S_60 = 1; otherwise 0
   inputs: spo0A+p (activates)
- pyk: level 1 if S_44 = 1; otherwise 0
   inputs: pfk (activates)
- butyryl-p: level 1 if S_61 = 1; otherwise 0
   inputs: butyryl-CoA (activates)